D-alanine:(R)-lactate ligase (ADP-forming)
KEGG reaction R09588

Equation:
D-Alanine + (R)-Lactate + ATP <=> D-Alanyl-(R)-lactate + ADP + Orthophosphate

Compounds:
ATP (C00002, C10H16N5O13P3)
ADP (C00008, C10H15N5O10P2)
Orthophosphate (C00009, H3PO4)
D-Alanine (C00133, C3H7NO2)
(R)-Lactate (C00256, C3H6O3)
D-Alanyl-(R)-lactate (C19694, C6H11NO4)

Substrate-product pairs:
ATP / ADP (RC00002)
(R)-Lactate / D-Alanyl-(R)-lactate (RC00037)
D-Alanine / D-Alanyl-(R)-lactate (RC00094)

Enzymes:
D-alanine---(R)-lactate ligase (EC 6.1.2.1)

Orthologs:
D-alanine---(R)-lactate ligase (vanB, vanA, K15739)

Cross-references:
RHEA: 37350
